MNXR169958: reaction in the MetaNetX namespace

Reaction: UDP + H(+) + hyodeoxycholate 6-O-(beta-D-glucuronate) = UDP-alpha-D-glucuronate + hyodeoxycholate
Mass and charge balanced.

The same reaction in each source database:
- Rhea 52964: hyodeoxycholate + UDP-alpha-D-glucuronate = hyodeoxycholate 6-O-(beta-D-glucuronate) + UDP + H(+)
